Caption: Proposed biosynthetic pathway for sordarin
Paper: Uncovering a novel biosynthetic gene cluster for sordarin through genome mining in the fungus Talaromyces adpressus. Qianqian Xu, et al. Bioresour Bioprocess. 2025 Dec;12(1). PMC12006653, S1
Pathway figure: Uncovering a novel biosynthetic gene cluster for sordarin through genome mining in the fungus Talaromyces adpressus
